Caption: Fatty acid synthesis pathway in Haematococcus pluvialis.
Paper: Transcriptomic and Proteomic Characterizations of the Molecular Response to Blue Light and Salicylic Acid in Haematococcus pluvialis. Xiaodong Wang, et al. Mar Drugs. 2022 Jan;20(1):1. PMC8780009, F5
Pathway figure: Transcriptomic and Proteomic Characterizations of the Molecular Response to Blue Light and Salicylic Acid in Haematococcus pluvialis
